Organism: Blastomyces gilchristii (strain SLH14081) (Blastomyces dermatitidis)

Sub-pathway: protein N(6)-(lipoyl)lysine from octanoyl-[acyl-carrier-protein]
Step 2 of 2: Lipoyl synthase, mitochondrial, gene BDBG_06713, UniProt C5JVC1, EC 2.8.1.8
  [[Fe-S] cluster scaffold protein carrying a second [4Fe-4S](2+) cluster] + N(6)-octanoyl-L-lysyl-[protein] + 2 oxidized [2Fe-2S]-[ferredoxin] + 2 S-adenosyl-L-methionine + 4 H(+) = [[Fe-S] cluster scaffold protein] + N(6)-[(R)-dihydrolipoyl]-L-lysyl-[protein] + 4 Fe(3+) + 2 hydrogen sulfide + 2 5'-deoxyadenosine + 2 L-methionine + 2 reduced [2Fe-2S]-[ferredoxin] [RHEA:16585]
  Cofactors: [4Fe-4S] cluster
  Location: Mitochondrion
  Evidence for the pathway: by sequence model

Pathway: protein lipoylation via endogenous pathway (protein modification) in Blastomyces gilchristii (strain SLH14081) (Blastomyces dermatitidis).
